S1pr5 (MGI:MGI:2150641)
Organism: Mus musculus
Type: Gene Ontology causal activity model

Annotated activities:
- S1pr5 has G protein-coupled receptor activity [author statement supported by traceable reference: PMID 11443127]
- S1pr5 acts causally upstream of or within G protein-coupled receptor signaling pathway [author statement supported by traceable reference: PMID 11443127]
Other statements:
- S1pr5 (located in plasma membrane) [author statement supported by traceable reference: PMID 11443127]